Organism: Homo sapiens
EC: 2.3.1.225, 2.3.1.-
Specific function: Palmitoyltransferase with broad specificity. Palmitoylates SNAP25 and DLG4/PSD95. May palmitoylate GABA receptors on their gamma subunit (GABRG1, GABRG2 and GABRG3) and thereby regulate their synaptic clustering and/or cell surface stability (By similarity). Palmitoylates sex steroid hormone receptors, including ESR1, PGR and AR, thereby regulating their targeting to the plasma membrane. This affects rapid intracellular signaling by sex hormones via ERK and AKT kinases and the generation of cAMP, but does not affect that mediated by their nuclear receptors.

Reactions
Palmityl-CoA+protein-cysteine = S-palmitoyl protein + Coenzyme A (experimental data)

Associated metabolites
Palmityl-CoA; Coenzyme A

Gene Ontology
Biological process: peptidyl-L-cysteine S-palmitoylation
Cellular component: integral to membrane; Golgi apparatus
Molecular function: metal ion binding; zinc ion binding; palmitoyltransferase activity

Protein: Palmitoyltransferase ZDHHC7 (gene ZDHHC7, UniProt Q9NXF8, HMDBP12031, locus 16q24.1); also called Zinc finger DHHC domain-containing protein 7, Zinc finger protein 370, DHHC-7